Organism: Mus musculus
Source: PhosphoSitePlus regulatory sites

Modified sites with a known effect (1):
- S245 phosphorylation: FSNPDNGsPAMTHRN | domain Band_3_cyto | function: activity, inhibited | PMID 34642952

Protein: Slc4a4 (solute carrier family 4 (anion exchanger), member 4)
Protein type: Membrane protein, integral; Membrane protein, multi-pass; Transporter; Transporter, SLC family
UniProt: O88343
